# ykoK regulon

Organism: Vibrio cholerae O1 biovar eltor str. N16961
Source: RegPrecise 3
Regulator type: RNA regulatory element
Size: 1 genes in 1 operons
Method: comparative genomics reconstruction; positions are relative to the first gene's start codon

Regulated operons:
Operon mgtE
  Element: CAGCATCTCGTTAGG... at -268 (score 130)
  mgtE (VC1655): Magnesium transporter

Biological process: Magnesium homeostasis
Effector: Magnesium ion, (Mg2+)
Regulator family: RF00380
Regulog: ykoK - Vibrionales
